Reaction: water (CHEBI:15377) + single-stranded DNA (CHEBI:9160) => 5'-end 2'-deoxyribonucleotide(2-) residue (CHEBI:136412) + hydron (CHEBI:15378) + 2'-deoxynucleoside 3'-monophosphate(2-) (CHEBI:131705)

Mechanism proposal 1 (rating 3 of 3): The hydrolysis proceeds via direct nucleophilic attack on phosphate with formation of a five-coordinate, trigonal bipyramidal transition state or meta-stable intermediate followed by breakdown to from the product. The attacking nucleophile is a water molecule coordinated to the Ca2+ ion. Ca2+ facilitates the generation of hydroxide ion to allow its nucleophilic attack on the phosphate group. It also stabilises the transition state. Arg35 and Arg87 stabilise the transition state via bidentate hydrogen bonding. Arg87 is also the general acid that protonates the 5'-hydroxyl leaving group.
Step 1. Glu43 deprotonates the calcium activated water molecule, which then attacks the DNA phosphate bond in a nucleophilic substitution. The 3' DNA hydroxyl protonates from Arg87.
Step 2. Arg87 deprotonates water, and water deprotonates Glu43 in an inferred step.
Chemical components: inferred reaction step, overall product formed, bimolecular nucleophilic substitution, hydrolysis, native state of enzyme regenerated, rate-determining step, overall reactant used, proton transfer
References: (PMID:3567171); (PMID:1518799); (PMID:2111164); (PMID:8338846); (PMID:8025105)

Catalytic residues:
- Asp122 (Asp40 in PDB 2sns chain A, CATH 2.40.50.90): metal ligand
- Asp103 (Asp21 in PDB 2sns chain A, CATH 2.40.50.90): metal ligand
- Thr123 (Thr41 in PDB 2sns chain A, CATH 2.40.50.90), main-N: metal ligand
- Arg169 (Arg87 in PDB 2sns chain A, CATH 2.40.50.90): electrostatic stabiliser, hydrogen bond acceptor, hydrogen bond donor, proton acceptor, proton donor
- Glu125 (Glu43 in PDB 2sns chain A, CATH 2.40.50.90): hydrogen bond acceptor, hydrogen bond donor, proton acceptor, proton donor
- Arg117 (Arg35 in PDB 2sns chain A, CATH 2.40.50.90): electrostatic stabiliser, hydrogen bond donor

The enzyme is micrococcal nuclease (EC 3.1.31.1), M-CSA entry 165. Reference protein: nuc (P00644) of Staphylococcus aureus.
Staphyloccal nuclease is a Ca2+ activated phosphodiesterase which catalyses the hydrolysis of both DND and RNA at the 5' position of the phophodiester bond to yield a 3'-mononucleotides and polynucleotides.
